iEC1372_W3110: Threonine and Lysine Metabolism
Organism: Escherichia coli str. K-12 substr. W3110
19 reactions and 20 genes.
The model file names no subsystems; reactions are grouped by the subsystem or pathway that their identifiers have in BiGG, VMH, KEGG or MetaCyc, so a group may be only a fragment of its pathway.

1. Aspartate kinase, EC 2.7.2.4
   L-Aspartate + ATP <=> 4-Phospho-L-aspartate + ADP  (cytosol)
   Genes: thrA or metL or Y7U_RS20905

2. Aspartate-semialdehyde dehydrogenase, EC 1.2.1.11
   L-Aspartate 4-semialdehyde + NADP+ + Phosphate <=> 4-Phospho-L-aspartate + H+ + NADPH  (cytosol)
   Genes: Y7U_RS20035

3. L-allo-threonine dehydrogenase, EC 1.1.1.381
   L-Allo-threonine + NADP+ <=> L-2-Amino-3-oxobutanoate + H+ + NADPH  (cytosol)
   Genes: Y7U_RS08085

4. L-2-amino-3-oxobutanoate decarboxylation (spontaneous), EC 1.1.1.381
   L-2-Amino-3-oxobutanoate + H+ => Aminoacetone + CO2  (cytosol)
   Genes: none (spontaneous)

5. Aminopropanol dehydrogenase reversible, EC 2.3.1.37, 1.1.1.75
   Aminoacetone + H+ + NADH <=> 1-Aminopropan-2-ol + NAD+  (cytosol)
   Genes: gldA

6. Homoserine dehydrogenase (NADPH), EC 1.1.1.3
   L-Homoserine + NADP+ <=> L-Aspartate 4-semialdehyde + H+ + NADPH  (cytosol)
   Genes: metL or thrA

7. Dihydrodipicolinate synthase
   L-Aspartate 4-semialdehyde + Pyruvate => 2,3-Dihydrodipicolinate + 2 H2O + H+  (cytosol)
   Genes: Y7U_RS12925

8. Dihydrodipicolinate reductase (NADPH), EC 1.3.1.26
   2,3-Dihydrodipicolinate + H+ + NADPH => NADP+ + 2,3,4,5-Tetrahydrodipicolinate  (cytosol)
   Genes: Y7U_RS00150

9. Tetrahydrodipicolinate succinylase, EC 2.3.1.117
   H2O + Succinyl-CoA + 2,3,4,5-Tetrahydrodipicolinate => CoA + N-Succinyl-2-L-amino-6-oxoheptanedioate  (cytosol)
   Genes: dapD

10. Succinyldiaminopimelate transaminase, EC 2.6.1.17
   2-Oxoglutarate + N-Succinyl-LL-2,6-diaminoheptanedioate <=> L-Glutamate + N-Succinyl-2-L-amino-6-oxoheptanedioate  (cytosol)
   Genes: argD

11. Succinyl-diaminopimelate desuccinylase, EC 3.5.1.18
   H2O + N-Succinyl-LL-2,6-diaminoheptanedioate => LL-2,6-Diaminoheptanedioate + Succinate  (cytosol)
   Genes: Y7U_RS12885

12. Diaminopimelate epimerase, EC 5.1.1.7
   LL-2,6-Diaminoheptanedioate <=> Meso-2,6-Diaminoheptanedioate  (cytosol)
   Genes: dapF

13. Diaminopimelate decarboxylase, EC 4.1.1.20
   Meso-2,6-Diaminoheptanedioate + H+ => CO2 + L-Lysine  (cytosol)
   Genes: Y7U_RS14750

14. Lysine decarboxylase, EC 4.1.1.18
   H+ + L-Lysine => 1,5-Diaminopentane + CO2  (cytosol)
   Genes: Y7U_RS00940 or Y7U_RS21495

15. L-allo-Threonine Aldolase
   L-Allo-threonine => Acetaldehyde + Glycine  (cytosol)
   Genes: Y7U_RS13295 or Y7U_RS04520

16. Phospho-L-threonine phosphatase (periplasmic), EC 3.1.3
   H2O + L-Threonine O-3-phosphate => Phosphate + L-Threonine  (periplasm)
   Genes: aphA

17. Homoserine kinase, EC 2.7.1.39
   ATP + L-Homoserine => ADP + H+ + O-Phospho-L-homoserine  (cytosol)
   Genes: Y7U_RS00015

18. Threonine synthase, EC 4.2.3.1
   H2O + O-Phospho-L-homoserine => Phosphate + L-Threonine  (cytosol)
   Genes: Y7U_RS00020

19. Threonine aldolase, EC 4.1.2.5, 4.1.2.48
   L-Threonine => Acetaldehyde + Glycine  (cytosol)
   Genes: Y7U_RS13295 or Y7U_RS04520